Reaction: L-proline + L-lysine + L-glutamate = Prolyl-Glutamatsyl-Lysine + 2 H2O
Mass and charge balanced.
Compounds:
- L-proline (MNXM114; chebi:60039), C5H9NO2, charge 0, SMILES O=C([O-])[C@@H]1CCC[NH2+]1
- L-lysine (MNXM1364268; chebi:32551), C6H15N2O2, charge 1, SMILES [NH3+]CCCC[C@H]([NH3+])C(=O)[O-]
- L-glutamate (MNXM741173; chebi:29985), C5H8NO4, charge -1, SMILES [NH3+][C@@H](CCC(=O)[O-])C(=O)[O-]
- Prolyl-Glutamatsyl-Lysine (MNXM744855; biggM:proglulys), C16H28N4O6, charge 0, SMILES [NH3+]CCCC[C@@H](NC(=O)[C@H](CCC(=O)[O-])NC(=O)C1CCCN1)C(=O)O
- H2O (WATER; mnx:WATER), H2O, charge 0, SMILES [H]O[H]

The same reaction in each source database:
- BiGG: L-Glutamate + L-Lysine + L-Proline = 2 H2O H2O + Prolyl-Glutamatsyl-Lysine
- VMH: 2 Water + Prolyl-Glutamatsyl-Lysine => L-glutamate + L-lysine + L-proline

Names: Metabolism (Formation/Degradation) of ProGluLys

Source identifiers: BiGG PROGLULYSr, VMH PROGLULYSr
MetaNetX MNXR162340
